Simplified brassinosteroids (BR) biosynthesis and signalling pathways
Crucial Roles of Brassinosteroids in Cell Wall Composition and Structure Across Species: New Insights and Biotechnological Applications. Francisco Percio, et al. Plant Cell Environ. 2024 Nov 03;48(3). PMC11788965, F1

Simplified brassinosteroids (BR) biosynthesis and signalling pathways. Main steps of the mevalonate/non‐mevalonate, sterols and BR biosynthesis pathway are shown, alongside the enzymes that are discussed in the main text. Below, the main proteins involved in BR export and signalling are represented alongside the effectors that modify each component of the cell wall. Full black arrows represent direct continuity, and dashed arrows represent multistep relationships

Text mining of the figure suggests these Homo sapiens genes: CPD, ABCB1, BAK1, BIN2, UGDH, PRX
